Pathway figure: Noncanonical IL-17 signaling
Paper: Interleukin 17 receptor-based signaling and implications for disease. Xiaoxia Li, et al. Nat Immunol. ;20(12):1594-1602. PMC6943935, F3
Possible Homo sapiens genes, matched automatically to the figure's text: LRIG1, EGFR, SYK, TRAF4, SOS1, TRAF6, CARD14, BCL10, CCL20

Caption: A) Integration of IL-17 signaling with EGFR. In Lrig1+ stem cells in the skin, IL-17 stimulation leads to the recruitment of EGFR to the IL-17 receptor complex by TRAF4. The close proximity of IL-17R and EGFR allows the adaptor protein Act1 to recruit c-Src for IL-17A–induced EGFR phosphorylation and subsequent activation of MEKK3-MEK5-ERK5 axis. Activation of this axis instigates the Lrig1+ cells to produce progenies for wound healing and tumorigenesis. B) IL-17 cross-talk with FGF signaling. In colonic epithelial cells, the IL-17 receptor adaptor Act1 constitutively binds to GRB2, suppressing FGF2-induced ERK1/2 activation. Upon IL-17 stimulation, Act1 is recruited to the IL-17 receptor, releasing GRB2 to associate with guanine nucleotide exchange factor SOS1 for RAS-RAF dependent ERK1/2 activation. The cooperativity between IL-17 and FGF2 plays a crucial role in the repair of damaged colonic epithelium during intestinal inflammation. C) Integration of IL-17A signaling with NOTCH1. In oligodendrocytes progenitor cells (OPCs), IL-17 stimulation induces the interaction between the extracellular domains of IL-17 receptor and Jagged1-bound NOTCH1, facilitating the cleavage of NOTHC1 intracellular domain (NICD1). The released NICD1 forms a complex with Act1 and translocates into the nucleus, promoting the assembly of RBP-J- and MAML-containing transcriptional machinery that mediates the expression of IL-17-induced NOTCH1 target genes for inflammation and cell proliferation. D) Integration of IL-17 signaling with C-type lectin receptor components. In keratinocytes, multiple signaling proteins that functions in C-type lectin receptor pathway have been implicated in IL-17 signaling. Both Syk and CARD14 can form complexes with Act1 and TRAF6 in response to IL-17 stimulation for NFκB activation.
